epitestosterone (cpd39867) in ModelSEED biochemistry

formula C19H28O2, charge 0; SMILES C[C@]12CC[C@H]3[C@@H](CC=C4CC(=O)CC[C@@]43C)[C@@H]1CC[C@H]2O; InChIKey SEDRVEWTPRTLOZ-KZYORJDKSA-N

Synonyms: 17alpha-hydroxyandrost-4-en-3-one; epi-testosterone

ChEBI 42534

Consumed in:
- NADPH + H+ + epitestosterone <=> NADP + 5beta-dihydroepitestosterone (rxn52325)
- UDPglucuronate + epitestosterone <=> UDP + H+ + epitestosterone 17-O-(beta-D-glucuronate) (rxn53332)